Pathway: dTTP biosynthesis
Organism: Neisseria gonorrhoeae (strain ATCC 700825 / FA 1090)

Class: Pyrimidine metabolism

Member: Thymidylate synthase, gene thyA (NGO_1357), UniProt Q5F732, EC 2.1.1.45
  dUMP + (6R)-5,10-methylene-5,6,7,8-tetrahydrofolate = 7,8-dihydrofolate + dTMP [RHEA:12104]
  Location: Cytoplasm
  Evidence for the pathway: by sequence model
